Lipoprotein biosynthesis (diacylglyceryl transfer) in Rhodococcus jostii (strain RHA1)

Class: Protein modification

Member: Phosphatidylglycerol--prolipoprotein diacylglyceryl transferase, gene lgt (RHA1_ro01011), UniProt Q0SHZ8, EC 2.5.1.145
  L-cysteinyl-[prolipoprotein] + a 1,2-diacyl-sn-glycero-3-phospho-(1'-sn-glycerol) = an S-1,2-diacyl-sn-glyceryl-L-cysteinyl-[prolipoprotein] + sn-glycerol 1-phosphate + H(+) [RHEA:56712]
  Location: Cell membrane; Multi-pass membrane protein
  Function: Catalyzes the transfer of the diacylglyceryl group from phosphatidylglycerol to the sulfhydryl group of the N-terminal cysteine of a prolipoprotein, the first step in the formation of mature lipoproteins.
  Evidence for the pathway: by sequence model
